Target: LRRCC1
Organism: Homo sapiens
Identifier: Q9C099
Protein name: Leucine-rich repeat and coiled-coil domain-containing protein 1

Regulation collected from pathway and interaction resources:
- CREB1 (Cyclic AMP-responsive element-binding protein 1) activates LRRCC1 [SPIKE; PMID 20864035]
- Binding partners, no direction known: CAPNS1 [HPRD, SPIKE; PMID 16169070, 17145710]; FADD [HPRD, SPIKE; PMID 16169070, 17145710]

Intercellular roles and location: intracellular